CAT8 regulon
Candida albicans SC5314, YEASTRACT+

Systematic name: C1_08190C_A
Product: DNA-binding transcription factor
Targets: 1 genes: 0 with DNA binding evidence, 1 with expression evidence, 0 with both
Sign: positive means that the factor raises the gene's expression

Northern blot - wt vs TF mutant (indirect evidence; PMID 15764370). Strain SC5314. Condition: YNB + 1% glycerol. Genes positively regulated (1):
JEN1

Northern blot - wt vs TF mutant (indirect evidence; PMID 15764370). Strain SC5314. Condition: YNB + 0.5% lactic acid + pH 5.0. Genes positively regulated (1):
JEN1
